# Cardiomyopathy, Familial Hypertrophic, 1 (disorder)
Organism: Homo sapiens
Source: DisGeNet, disease

Members (4):
1. CAV3, MYH6, MYH7, MYLK2